Organism: Homo sapiens

Regulation collected from pathway and interaction resources:
1. CD244 (Natural killer cell receptor 2B4) acts on [this gene product] [Cellinker; PMID 32589946]
2. IGSF21 (Immunoglobulin superfamily member 21) acts on [this gene product] [Cellinker; PMID 32589946]

Intercellular roles and location: adhesion, cell adhesion, intracellular, plasma membrane, receptor, transmembrane, transmembrane predicted

Target: IYD
Identifier: Q6PHW0
Protein name: Iodotyrosine deiodinase 1